Particulate Matter (part 5 of 42)
Mus musculus, Comparative Toxicogenomics Database, MeSH D052638

- [[Particulate Matter co-treated with Water] results in increased abundance of Metals] which results in increased expression of BCL2 mRNA (PMID 29335169)
- Particulate Matter promotes the reaction [Palmitates results in decreased expression of BCL2 protein] (PMID 29864471)
- Sirolimus inhibits the reaction [Particulate Matter results in decreased expression of BCL2 protein] (PMID 38237716)
- [Air Pollutants results in increased abundance of Particulate Matter] which results in increased expression of BCL2A1A mRNA (PMID 36008994)
- [Air Pollutants results in increased abundance of Particulate Matter] which results in increased expression of BCL2A1B mRNA (PMID 36008994)
- [Air Pollutants results in increased abundance of Particulate Matter] which results in increased expression of BCL2A1D mRNA (PMID 36008994)
- [Air Pollutants results in increased abundance of Particulate Matter] which results in increased expression of BCL2L13 mRNA (PMID 32579111)
- [[Air Pollutants results in increased abundance of Particulate Matter] which co-treated with Ovalbumin] results in increased expression of BCL2L15 mRNA (PMID 32846909)
- [Air Pollutants results in increased abundance of Particulate Matter] which results in increased expression of BCL3 mRNA (PMID 20932730)
- [Particulate Matter results in increased abundance of Nitrates] which results in increased expression of BCL3 mRNA (PMID 35964746)
- [Air Pollutants results in increased abundance of Particulate Matter] which results in decreased expression of BCL6 mRNA (PMID 36008994)
- [Air Pollutants results in increased abundance of Particulate Matter] which results in increased expression of BCL6 mRNA (PMID 32579111)
- [CCR2 gene mutant form results in increased susceptibility to Particulate Matter] which results in increased expression of BCL6 mRNA (PMID 28253935)
- Diethylhexyl Phthalate promotes the reaction [Particulate Matter results in increased expression of BCL6 mRNA] (PMID 36549504)
- Diethylhexyl Phthalate promotes the reaction [Particulate Matter results in increased expression of BCL6 protein] (PMID 36549504)
- [Particulate Matter results in increased abundance of Nitrates] which results in increased expression of BCL7B mRNA (PMID 35964746)
- [Air Pollutants results in increased abundance of Particulate Matter] which results in increased expression of BCL9 mRNA (PMID 32579111)
- [Air Pollutants results in increased abundance of Particulate Matter] which results in increased expression of BCL9L mRNA (PMID 32579111)
- [BCO2 gene mutant form affects the susceptibility to Particulate Matter] which results in increased expression of BCO2 mRNA (PMID 21222557, 21222557)
- [Particulate Matter results in increased abundance of Nitrates] which results in increased expression of BCOR mRNA (PMID 35964746)
- [Air Pollutants results in increased abundance of Particulate Matter] which results in increased expression of BCORL1 mRNA (PMID 32579111)
- [Particulate Matter results in increased abundance of Nitrates] which results in increased expression of BCR mRNA (PMID 35964746)
- [Air Pollutants results in increased abundance of Particulate Matter] which results in increased expression of BDNF mRNA (PMID 34356074)
- [Vehicle Emissions results in increased abundance of Particulate Matter] which results in decreased expression of BDNF mRNA (PMID 38056096)
- 2-(4-morpholinyl)-8-phenyl-4H-1-benzopyran-4-one inhibits the reaction [lupeol inhibits the reaction [[Vehicle Emissions results in increased abundance of Particulate Matter] which results in increased expression of BECN1 protein]] (PMID 39067743)
- Acetylcysteine inhibits the reaction [[Air Pollutants, Occupational results in increased abundance of Particulate Matter] which results in increased expression of BECN1 protein] (PMID 27208422)
- Acetylcysteine inhibits the reaction [Particulate Matter results in increased expression of BECN1 protein] (PMID 27208422)
- [Air Pollutants, Occupational results in increased abundance of Particulate Matter] which results in increased expression of BECN1 protein (PMID 27208422)
- chelex inhibits the reaction [[Air Pollutants, Occupational results in increased abundance of Particulate Matter] which results in increased expression of BECN1 protein] (PMID 27208422)
- chelex inhibits the reaction [Particulate Matter results in increased expression of BECN1 protein] (PMID 27208422)
- lupeol inhibits the reaction [[Vehicle Emissions results in increased abundance of Particulate Matter] which results in increased expression of BECN1 protein] (PMID 39067743)
- [Particulate Matter co-treated with Rotenone] results in decreased expression of BECN1 protein (PMID 33823232)
- Sirolimus inhibits the reaction [[Particulate Matter co-treated with Rotenone] results in decreased expression of BECN1 protein] (PMID 33823232)
- [Vehicle Emissions results in increased abundance of Particulate Matter] which results in increased expression of BECN1 protein (PMID 39067743)
- [Air Pollutants results in increased abundance of Particulate Matter] which results in increased expression of BET1 mRNA (PMID 32579111)
- [Particulate Matter results in increased abundance of Nitrates] which results in increased expression of BET1L mRNA (PMID 35964746)
- [Air Pollutants results in increased abundance of Particulate Matter] which results in decreased expression of BGLAP protein (PMID 37792558)
- Particulate Matter inhibits the reaction [[beta-glycerophosphoric acid co-treated with Ascorbic Acid] results in increased expression of BGLAP mRNA] (PMID 38914176)
- SMAD4 protein inhibits the reaction [Particulate Matter inhibits the reaction [[beta-glycerophosphoric acid co-treated with Ascorbic Acid] results in increased expression of BGLAP mRNA]] (PMID 38914176)
- [Vehicle Emissions results in increased abundance of Particulate Matter] which results in increased expression of BHLHE40 mRNA (PMID 34429070)
- [Air Pollutants results in increased abundance of Particulate Matter] which results in increased expression of BHLHE41 mRNA (PMID 32780721, 33241196)
- [Particulate Matter results in increased abundance of Nitrates] which results in increased expression of BICD2 mRNA (PMID 35964746)
- [Particulate Matter results in increased abundance of Nitrates] which results in increased expression of BID mRNA (PMID 35964746)
- [Vehicle Emissions results in increased abundance of Particulate Matter] which results in increased expression of BIK mRNA (PMID 36246901)
- [Air Pollutants results in increased abundance of Particulate Matter] which results in increased expression of BIN1 mRNA (PMID 32780721)
- [Particulate Matter results in increased abundance of Nitrates] which results in increased expression of BIN1 mRNA (PMID 35964746)
- [Particulate Matter results in increased abundance of Nitrates] which results in increased expression of BIN2 mRNA (PMID 35964746)
- [Particulate Matter results in increased abundance of Nitrates] which results in increased expression of BIN3 mRNA (PMID 35964746)
- [Particulate Matter results in increased abundance of Nitrates] which results in increased expression of BIRC2 mRNA (PMID 35964746)
- [Air Pollutants results in increased abundance of Particulate Matter] which results in increased expression of BIRC3 mRNA (PMID 36008994)
- [Air Pollutants results in increased abundance of Particulate Matter] which results in decreased expression of BIRC5 mRNA (PMID 36008994)
- [Particulate Matter results in increased abundance of Nitrates] which results in increased expression of BLK mRNA (PMID 35964746)
- [Air Pollutants results in increased abundance of Particulate Matter] which results in decreased expression of BLM mRNA (PMID 36008994)
- [Particulate Matter results in increased abundance of Nitrates] which results in increased expression of BLNK mRNA (PMID 35964746)
- [Particulate Matter results in increased abundance of Nitrates] which results in increased expression of BLOC1S2 mRNA (PMID 35964746)
- [Particulate Matter results in increased abundance of Nitrates] which results in increased expression of BLOC1S3 mRNA (PMID 35964746)
- [Particulate Matter results in increased abundance of Nitrates] which results in increased expression of BLOC1S4 mRNA (PMID 35964746)
- [Particulate Matter results in increased abundance of Nitrates] which results in increased expression of BLOC1S5 mRNA (PMID 35964746)
- [Particulate Matter results in increased abundance of Nitrates] which results in increased expression of BLTP2 mRNA (PMID 35964746)
- [Air Pollutants results in increased abundance of Particulate Matter] which results in increased expression of BLVRA mRNA (PMID 32579111)
- [Air Pollutants results in increased abundance of Particulate Matter] which results in decreased expression of BMAL1 mRNA (PMID 32780721)
- [Air Pollutants results in increased abundance of Particulate Matter] which results in increased expression of BMAL1 mRNA (PMID 33241196)
- [Particulate Matter results in increased abundance of Nitrates] which results in increased expression of BMAL1 mRNA (PMID 35964746)
- [Air Pollutants results in increased abundance of Particulate Matter] which results in increased expression of BMP1 mRNA (PMID 32579111)
- [Air Pollutants results in increased abundance of Particulate Matter] which results in increased expression of BMP4 mRNA (PMID 34327871)
- [Soot results in increased abundance of Particulate Matter] which results in decreased expression of BMP6 mRNA (PMID 37981204)
- [Air Pollutants results in increased abundance of Particulate Matter] which results in increased expression of BMP7 mRNA (PMID 34327871)
- [Air Pollutants results in increased abundance of Particulate Matter] which results in increased expression of BMPR1B mRNA (PMID 32780721)
- [Particulate Matter co-treated with Ovalbumin] results in decreased expression of BMPR2 mRNA (PMID 28415675)
- [Particulate Matter co-treated with Ovalbumin] results in decreased expression of BMPR2 protein (PMID 28415675)
- [Particulate Matter results in increased abundance of Nitrates] which results in increased expression of BMS1 mRNA (PMID 35964746)
- [Air Pollutants results in increased abundance of Particulate Matter] which results in increased expression of BNIP3L mRNA (PMID 32579111)
- [Air Pollutants results in increased abundance of Particulate Matter] which results in decreased expression of BNIPL mRNA (PMID 29883952)
- [Particulate Matter results in increased abundance of Nitrates] which results in increased expression of BOP1 mRNA (PMID 35964746)
- [Air Pollutants results in increased abundance of Particulate Matter] which results in increased expression of BPGM mRNA (PMID 32579111)
- [Soot results in increased abundance of Particulate Matter] which results in increased expression of BPIFA1 mRNA (PMID 37981204)
- [Particulate Matter results in increased abundance of Nitrates] which results in increased expression of BPNT1 mRNA (PMID 35964746)
- [Air Pollutants results in increased abundance of Particulate Matter] which results in decreased expression of BRCA1 mRNA (PMID 36008994)
- [Particulate Matter results in increased abundance of Nitrates] which results in increased expression of BRD2 mRNA (PMID 35964746)
- [Air Pollutants results in increased abundance of Particulate Matter] which results in increased expression of BRD4 mRNA (PMID 32579111)
- [Particulate Matter results in increased abundance of Nitrates] which results in increased expression of BRD7 mRNA (PMID 35964746)
- [Air Pollutants results in increased abundance of Particulate Matter] which results in decreased expression of BRI3 mRNA (PMID 29883952)
- [Air Pollutants results in increased abundance of Particulate Matter] which results in increased expression of BRINP2 mRNA (PMID 32579111)
- [Air Pollutants results in increased abundance of Particulate Matter] which results in decreased expression of BRIP1 mRNA (PMID 36008994)
- [Particulate Matter results in increased abundance of Nitrates] which results in increased expression of BRIX1 mRNA (PMID 35964746)
- [Particulate Matter results in increased abundance of Nitrates] which results in increased expression of BRK1 mRNA (PMID 35964746)
- [Particulate Matter results in increased abundance of Nitrates] which results in increased expression of BRPF1 mRNA (PMID 35964746)
- [Air Pollutants results in increased abundance of Particulate Matter] which results in increased expression of BRPF3 mRNA (PMID 32579111)
- [Air Pollutants results in increased abundance of Particulate Matter] which results in increased expression of BRSK2 mRNA (PMID 32579111)
- [Air Pollutants results in increased abundance of Particulate Matter] which results in increased expression of BSN mRNA (PMID 32579111)
- [Air Pollutants results in increased abundance of Particulate Matter] which results in increased expression of BTBD9 mRNA (PMID 32579111)
- [Air Pollutants results in increased abundance of Particulate Matter] which results in decreased expression of BTC mRNA (PMID 29883952)
- [Air Pollutants results in increased abundance of Particulate Matter] which results in increased expression of BTF3L4 mRNA (PMID 32579111)
- [Air Pollutants results in increased abundance of Particulate Matter] which results in decreased expression of BTG1 mRNA (PMID 32780721)
- [Vehicle Emissions results in increased abundance of Particulate Matter] which results in increased expression of BTG2 mRNA (PMID 36246901)
- [Particulate Matter results in increased abundance of Nitrates] which results in increased expression of BTK mRNA (PMID 35964746)
- [Air Pollutants results in increased abundance of Particulate Matter] which results in decreased expression of BUB1 mRNA (PMID 36008994, 38705039)
- [Air Pollutants results in increased abundance of Particulate Matter] which results in decreased expression of BUB1B mRNA (PMID 36008994)
- [Particulate Matter results in increased abundance of Nitrates] which results in increased expression of BUB3 mRNA (PMID 35964746)
- [Particulate Matter results in increased abundance of Nitrates] which results in increased expression of BUD31 mRNA (PMID 35964746)
- [Particulate Matter results in increased abundance of Nitrates] which results in increased expression of BZW1 mRNA (PMID 35964746)
- [Air Pollutants results in increased abundance of Particulate Matter] which results in increased expression of C1D mRNA (PMID 32579111)
- [Particulate Matter results in increased abundance of Nitrates] which results in increased expression of C1GALT1 mRNA (PMID 35964746)
- [Particulate Matter co-treated with Antigens, Dermatophagoides] results in increased expression of C1QA mRNA (PMID 34051097)
- [Particulate Matter co-treated with Antigens, Dermatophagoides] results in increased expression of C1QB mRNA (PMID 34051097)
- [Particulate Matter results in increased abundance of Nitrates] which results in increased expression of C1QBP mRNA (PMID 35964746)
- [Particulate Matter co-treated with Antigens, Dermatophagoides] results in increased expression of C1QC mRNA (PMID 34051097)
- [Air Pollutants results in increased abundance of Particulate Matter] which results in decreased expression of C1S2 mRNA (PMID 32579111)
- [Air Pollutants results in increased abundance of Particulate Matter] which results in increased expression of C2CD2L mRNA (PMID 32579111)
- [Air Pollutants results in increased abundance of Particulate Matter] which results in increased expression of C2CD4C mRNA (PMID 32579111)
- [Air Pollutants results in increased abundance of Particulate Matter] which results in increased expression of C2CD5 mRNA (PMID 32579111)
- [Air Pollutants results in increased abundance of Particulate Matter] which results in decreased expression of C3 mRNA (PMID 20932730, 32780721)
- Polyphenols inhibits the reaction [[Air Pollutants results in increased abundance of Particulate Matter] which results in decreased expression of C3 mRNA] (PMID 20932730)
- [Vehicle Emissions results in increased abundance of Particulate Matter] which results in decreased expression of C3 mRNA (PMID 36246901)
- [Particulate Matter co-treated with Antigens, Dermatophagoides] results in increased expression of C4B mRNA (PMID 34051097)
- [Air Pollutants results in increased abundance of Particulate Matter] which affects the expression of C87198 mRNA (PMID 29883952)
- [Air Pollutants results in increased abundance of Particulate Matter] which results in increased expression of CABIN1 mRNA (PMID 32579111)
- [Particulate Matter results in increased abundance of Nitrates] which results in increased expression of CABIN1 mRNA (PMID 35964746)
- [Vehicle Emissions results in increased abundance of Particulate Matter] which results in decreased expression of CACNA1A mRNA (PMID 36246901)
- [Air Pollutants results in increased abundance of Particulate Matter] which results in increased expression of CACNA1C mRNA (PMID 32579111)
- [Air Pollutants results in increased abundance of Particulate Matter] which results in increased expression of CACNA1E mRNA (PMID 32579111)
- [Air Pollutants results in increased abundance of Particulate Matter] which results in increased expression of CACNA1G mRNA (PMID 32579111)
- [Air Pollutants results in increased abundance of Particulate Matter] which results in increased expression of CACNA1H mRNA (PMID 32579111)
- [Air Pollutants results in increased abundance of Particulate Matter] which results in increased expression of CACNA1I mRNA (PMID 32579111)
- [Particulate Matter results in increased abundance of Nitrates] which results in increased expression of CACNA1I mRNA (PMID 35964746)
- [Air Pollutants results in increased abundance of Particulate Matter] which results in decreased expression of CACNB1 mRNA (PMID 29883952)
- [Air Pollutants results in increased abundance of Particulate Matter] which results in increased expression of CACNB1 mRNA (PMID 32579111)
- [Air Pollutants results in increased abundance of Particulate Matter] which results in increased expression of CACNB3 mRNA (PMID 32579111)
- [Vehicle Emissions results in increased abundance of Particulate Matter] which results in increased expression of CACNB3 mRNA (PMID 36246901)
- [Air Pollutants results in increased abundance of Particulate Matter] which results in decreased expression of CACNB4 mRNA (PMID 29883952)
- [Air Pollutants results in increased abundance of Particulate Matter] which results in increased expression of CACNG1 mRNA (PMID 32780721)
- [Air Pollutants results in increased abundance of Particulate Matter] which results in increased expression of CACNG3 mRNA (PMID 32579111)
- [Particulate Matter results in increased abundance of Nitrates] which results in increased expression of CACTIN mRNA (PMID 35964746)
- [Air Pollutants results in increased abundance of Particulate Matter] which results in increased expression of CACYBP mRNA (PMID 32579111)
- [Particulate Matter results in increased abundance of Nitrates] which results in increased expression of CACYBP mRNA (PMID 35964746)
- [Air Pollutants results in increased abundance of Particulate Matter] which results in increased expression of CAD mRNA (PMID 34356074)
- [Vehicle Emissions results in increased abundance of Particulate Matter] which results in increased expression of CADM1 mRNA (PMID 34429070)
- [Air Pollutants results in increased abundance of Particulate Matter] which results in increased expression of CADM3 mRNA (PMID 32579111)
- [Vehicle Emissions results in increased abundance of Particulate Matter] which results in decreased expression of CADPS mRNA (PMID 36246901)
- [Vehicle Emissions results in increased abundance of Particulate Matter] which results in increased expression of CALB2 mRNA (PMID 34429070)
- [Air Pollutants results in increased abundance of Particulate Matter] which results in increased expression of CALCOCO1 mRNA (PMID 32579111)
- [Air Pollutants results in increased abundance of Particulate Matter] which results in increased expression of CALCOCO2 mRNA (PMID 29883952)
- [Air Pollutants results in increased abundance of Particulate Matter] which results in increased expression of CALCRL mRNA (PMID 36008994)
- [CALCRL gene mutant form affects the susceptibility to Particulate Matter] which results in decreased expression of CALCRL mRNA (PMID 21222557, 21222557)
- [Particulate Matter results in increased abundance of Nitrates] which results in increased expression of CALD1 mRNA (PMID 35964746)
- [Particulate Matter results in increased abundance of Nitrates] which results in increased expression of CALHM2 mRNA (PMID 35964746)
- [Particulate Matter results in increased abundance of Nitrates] which results in increased expression of CALM1 mRNA (PMID 35964746)
- [Particulate Matter results in increased abundance of Nitrates] which results in increased expression of CALM3 mRNA (PMID 35964746)
- [Air Pollutants results in increased abundance of Particulate Matter] which results in increased expression of CALM4 mRNA (PMID 32846909)
- [Vehicle Emissions results in increased abundance of Particulate Matter] which results in increased expression of CALM5 mRNA (PMID 34609516)
- [Particulate Matter results in increased abundance of Nitrates] which results in increased expression of CALR mRNA (PMID 35964746)
- [Vehicle Emissions results in increased abundance of Particulate Matter] which results in decreased expression of CALR mRNA (PMID 31568751)
- [Particulate Matter results in increased abundance of Nitrates] which results in increased expression of CALU mRNA (PMID 35964746)
- [Air Pollutants results in increased abundance of Particulate Matter] which results in increased expression of CAMK1G mRNA (PMID 29883952)
- [Air Pollutants results in increased abundance of Particulate Matter] which results in increased expression of CAMK2A mRNA (PMID 32579111)
- [Air Pollutants results in increased abundance of Particulate Matter] which results in increased expression of CAMK2B mRNA (PMID 32780721)
- [Vehicle Emissions results in increased abundance of Particulate Matter] which results in increased expression of CAMK2D mRNA (PMID 34429070)
- [Particulate Matter results in increased abundance of Nitrates] which results in increased expression of CAML mRNA (PMID 35964746)
- [Air Pollutants results in increased abundance of Particulate Matter] which results in increased expression of CAMSAP1 mRNA (PMID 32579111)
- [CAMSAP2 gene mutant form affects the susceptibility to Particulate Matter] which results in increased expression of CAMSAP2 mRNA (PMID 21222557, 21222557)
- [Air Pollutants results in increased abundance of Particulate Matter] which results in increased expression of CAMSAP3 mRNA (PMID 32579111)
- [Air Pollutants results in increased abundance of Particulate Matter] which results in increased expression of CAMTA2 mRNA (PMID 32579111)
- [Particulate Matter results in increased abundance of Nitrates] which results in increased expression of CAND1 mRNA (PMID 35964746)
- [Particulate Matter results in increased abundance of Nitrates] which results in increased expression of CAP1 mRNA (PMID 35964746)
- [Particulate Matter results in increased abundance of Nitrates] which results in increased expression of CAPG mRNA (PMID 35964746)
- [Air Pollutants results in increased abundance of Particulate Matter] which results in increased expression of CAPN15 mRNA (PMID 32579111)
- [Particulate Matter results in increased abundance of Nitrates] which results in increased expression of CAPN2 mRNA (PMID 35964746)
- [Particulate Matter results in increased abundance of Nitrates] which results in increased expression of CAPNS1 mRNA (PMID 35964746)
- [Particulate Matter results in increased abundance of Nitrates] which results in increased expression of CAPRIN1 mRNA (PMID 35964746)
- [Air Pollutants results in increased abundance of Particulate Matter] which results in increased expression of CAPS2 mRNA (PMID 29883952)
- [Air Pollutants results in increased abundance of Particulate Matter] which results in increased expression of CAPZA2 mRNA (PMID 32579111)
- [Particulate Matter results in increased abundance of Nitrates] which results in increased expression of CAPZB mRNA (PMID 35964746)
- [Air Pollutants results in increased abundance of Particulate Matter] which results in increased expression of CAR2 mRNA (PMID 32579111)
- [Air Pollutants results in increased abundance of Particulate Matter] which results in increased expression of CAR5A mRNA (PMID 29883952)
- [Air Pollutants results in increased abundance of Particulate Matter] which results in increased expression of CAR6 mRNA (PMID 36008994)
- [Particulate Matter results in increased abundance of Nitrates] which results in increased expression of CARD11 mRNA (PMID 35964746)
- [Air Pollutants results in increased abundance of Particulate Matter] which results in decreased expression of CARD14 mRNA (PMID 36008994)
- [Particulate Matter results in increased abundance of Nitrates] which results in increased expression of CARD19 mRNA (PMID 35964746)
- [Particulate Matter results in increased abundance of Nitrates] which results in increased expression of CARD6 mRNA (PMID 35964746)
- CARD9 protein affects the reaction [Particulate Matter results in decreased expression of FOXP3 mRNA] (PMID 28315386)
- CARD9 protein affects the reaction [Particulate Matter results in increased expression of IL17A mRNA] (PMID 28315386)
- CARD9 protein affects the reaction [Particulate Matter results in increased expression of IL6 mRNA] (PMID 28315386)
- CARD9 protein affects the reaction [Particulate Matter results in increased expression of RORC mRNA] (PMID 28315386)
- CARD9 protein affects the reaction [Particulate Matter results in increased phosphorylation of RORC protein] (PMID 28315386)
- [Particulate Matter results in increased abundance of Nitrates] which results in increased expression of CASD1 mRNA (PMID 35964746)
- [Air Pollutants results in increased abundance of Particulate Matter] which results in decreased expression of CASKIN1 mRNA (PMID 29883952)
- [Air Pollutants results in increased abundance of Particulate Matter] which results in increased expression of CASKIN1 mRNA (PMID 32579111)
- [Air Pollutants results in increased abundance of Particulate Matter] which results in increased expression of CASKIN2 mRNA (PMID 32579111)
- 4-methyl-N1-(3-phenylpropyl)benzene-1,2-diamine inhibits the reaction [Particulate Matter results in increased cleavage of CASP1 protein] (PMID 31836503)
- Acetylcysteine inhibits the reaction [Particulate Matter results in increased cleavage of CASP1 protein] (PMID 28814068)
- [Air Pollutants results in increased abundance of Particulate Matter] which results in decreased expression of CASP1 mRNA (PMID 38698414)
- [Air Pollutants results in increased abundance of Particulate Matter] which results in increased cleavage of CASP1 protein (PMID 39979029)
- [Air Pollutants results in increased abundance of Particulate Matter] which results in increased expression of CASP1 mRNA (PMID 34029838)
- [Air Pollutants results in increased abundance of Particulate Matter] which results in increased expression of CASP1 protein (PMID 34029838)
- benzyloxycarbonyltyrosyl-valyl-alanyl-aspartic acid fluoromethyl ketone inhibits the reaction [[Air Pollutants results in increased abundance of Particulate Matter] which results in increased expression of CASP1 mRNA] (PMID 34029838)
- benzyloxycarbonyltyrosyl-valyl-alanyl-aspartic acid fluoromethyl ketone inhibits the reaction [[Air Pollutants results in increased abundance of Particulate Matter] which results in increased expression of CASP1 protein] (PMID 34029838)
- Dietary Fats promotes the reaction [Particulate Matter results in increased expression of and results in increased cleavage of CASP1 protein] (PMID 29571893)
- [Lipopolysaccharides affects the susceptibility to [Air Pollutants results in increased abundance of Particulate Matter]] which results in increased activity of CASP1 protein (PMID 37062408)
- N-(1,2,3,5,6,7-hexahydro-S-indacen-4-ylcarbamoyl)-4-(2-hydroxy-2-propanyl)-2-furansulfonamide inhibits the reaction [Particulate Matter results in increased expression of CASP1 protein] (PMID 32996690)
- [[Particulate Matter co-treated with Methylene Chloride] results in increased abundance of Polycyclic Aromatic Hydrocarbons] which results in increased expression of CASP1 mRNA (PMID 29335169)
- [[Particulate Matter co-treated with Water] results in increased abundance of Metals] which affects the expression of CASP1 mRNA (PMID 29335169)
- Particulate Matter promotes the reaction [Ovalbumin results in increased cleavage of CASP1 protein] (PMID 31836503)
- Particulate Matter results in increased expression of and results in increased cleavage of CASP1 protein (PMID 29571893)
- peoniflorin inhibits the reaction [Particulate Matter results in increased cleavage of CASP1 protein] (PMID 38705442)
- Sirolimus inhibits the reaction [Particulate Matter results in increased expression of CASP1 protein] (PMID 38237716)
- TLR2 protein affects the reaction [Particulate Matter promotes the reaction [Ovalbumin results in increased cleavage of CASP1 protein]] (PMID 31836503)
- TLR2 protein affects the reaction [Particulate Matter results in increased cleavage of CASP1 protein] (PMID 31836503)
- TLR4 protein affects the reaction [[Lipopolysaccharides affects the susceptibility to [Air Pollutants results in increased abundance of Particulate Matter]] which results in increased activity of CASP1 protein] (PMID 37062408)
- [Uric Acid affects the susceptibility to [Air Pollutants results in increased abundance of Particulate Matter]] which results in increased activity of CASP1 protein (PMID 37062408)
- [Air Pollutants results in increased abundance of Particulate Matter] which results in increased expression of CASP14 mRNA (PMID 32846909)
